SPOCK1 Promotes the Development of Hepatocellular Carcinoma
SPOCK1 Promotes the Development of Hepatocellular Carcinoma. Lóránd Váncza, et al. Front Oncol. 2022;12:819883. PMC8853618, F14

Action of SPOCK1 in hepatoma cell lines. In harmony with previous results, Spock-1 stimulates the Akt-mTOR pathway. Akt activation results in apoptosis inhibition. The mitochondrial localization of the proteoglycan may interfere in other ways as well with the apoptotic activity, which needs further evaluation. SPOCK1 silencing resulted in the downregulation of the EGFR tyrosine kinase receptor and members of the Sarc tyrosine kinase family, indicating the stimulatory potential of the proteoglycan on the signaling activity, partly through the MAPK pathway. Furthermore, SPOCK1 inhibition pointed to a decrease of two nuclear proteins CREB and CDK4; the former is a multivalent transcription factor with strong oncogenic potential, and the latter is the stimulator of cell cycle. Both nuclear proteins can be upregulated via MAPK signaling. Furthermore, CREB establishes interaction with several nuclear factors, facilitates DNA synthesis, and regulates chromatin function as well. Its action is in a good agreement with the effect of SPOCK1 on DNA synthesis, cell migration, and invasion ().

Text mining of the figure suggests these Homo sapiens genes: EGFR, CDK4, SPOCK1, SRC
Text mining of the figure suggests these Mus musculus genes: Egfr, Cdk4, Spock1, Src
